# Aniline
KEGG compound C00292
Also called: Phenylamine; Benzenamine; Arylamine

[Properties]
Formula: C6H7N
Exact mass: 93.0578
Mol weight: 93.13

[Reactions]
Anthranilate <=> Aniline + CO2 (R00990, EC 4.1.1.24)
4-Aminobenzoate <=> Aniline + CO2 (R01860, EC 4.1.1.24)
3'-Phosphoadenylyl sulfate + Aniline <=> Adenosine 3',5'-bisphosphate + Benzenamine sulfate (R01861, EC 2.8.2.3)
Anilide + H2O <=> Carboxylate + Aniline (R01862, EC 3.5.1.13)
Acetyl-CoA + Aniline <=> CoA + Acetanilide (R02387, EC 2.3.1.5)
UDP-glucose + Aniline <=> UDP + N-D-Glucosylarylamine (R02388, EC 2.4.1.71)
N,N-Dimethyl-1,4-phenylenediamine + Aniline + 2 NADP+ <=> para-(Dimethylamino)azobenzene + 2 NADPH + 2 H+ (R05711, EC 1.7.1.6)
Aniline + Oxygen <=> Catechol + Ammonia (R07700, EC 1.14.-.-)
ATP + L-Glutamate + Aniline <=> ADP + Orthophosphate + N5-Phenyl-L-glutamine (R10772, EC 6.3.1.18)
N5-Phenyl-L-glutamine + H2O <=> L-Glutamate + Aniline (R11561, EC 3.5.1.123)

[Pathways]
Aminobenzoate degradation (map00627)
Microbial metabolism in diverse environments (map01120)

[Cross-references]
CAS: 62-53-3
PubChem: 3586
ChEBI: 17296
PDB-CCD: ANL[PDBj] WOT[PDBj]
J-GLOBAL: J2.349C
